HbO.Adair__0 (Physiome JSim model)

// MODEL NUMBER: 0031 MODEL NAME: HbO.Adair SHORT DESCRIPTION: Hemoglobin O2 saturation curve using Adair's 4-site equation. Units not used here for convenience in exponentiating See Notes for optimization reports and varied B's DETAILED DESCRIPTION: Hb-O2 saturation curves modeled using parameter values for successive site affinities at Hb's 4 sites and accounting for the cooperativity. (Adair, 1925). Solutions are steady-state, calculated algebraically. The program finds Hemoglobin saturation at a range of PO2s (mmHg). The Adair Equation is an empirical fit to data, and is good at high PO2s, as assessed by Roughton 1972,1973) and by Winslow(1977), and re-evaluated by Severinghaus.(1979). A comparison may be made between Adair's coeffs and others using SHbO2.opt where the default values are set equal to the Adair values, but then the d's and the e's may be optimized to fit the Severinghaus data curve of 1979.
SHORTCOMINGS/GENERAL COMMENTS: Compare saturation curve with the more general formulation of Dash and Bassingthwaighte which accounts for CO2, pH, DPG, and Temperature:
Dash RK and Bassingthwaighte JB. Blood HbO2 and HbCO2 dissociation curves at varied O2, CO2, pH, 2,3-DPG and temperature levels. Ann Biomed Eng 32(12): 1676-1693, 2004.
This model is used in blood-tissue exchange models (convection-diffusion-reaction models as described by: Dash RK and Bassingthwaighte JB. Simultaneous blood-tissue exchange of oxygen, carbon dioxide, bicarbonate and hydrogen ion. Ann Biomed Eng 34(7): 1129-1148. 2006.
KEY WORDS: hemoglobin, oxygen, carbon dioxide, saturation, Haldane, Bohr, acidity, pH, blood gases, Hill equation, solubility, cooperativity, Data
REFERENCES:
Adair GS: The hemoglobin system. VI. The oxygen dissociation curve of hemoglobin. J Biol Chem 63: 529-545, 1925.
Hill AV: The possible effects of the aggregation of the molecules of haemoglobin on its dissociation curves. J Physiol 40: iv-vii, 1910
Hill R: Oxygen dissociation curves of muscle hemoglobin. Proc Roy Soc Lond B 120: 472-480, 1936.
Roughton FJW, Deland EC, Kernohan JC, and Severinghaus JW: Some recent studies of the oxyhemoglobin dissociation curve of human blood under physiological conditions and the fitting of the Adair equation to the standard curve. In: Oxygen Affinity of Hemoglobin and Red Cell Acid Base Status. Proceedings of the Alfred Benzon Symposium IV Held at the Premises of the Royal Danish Academy of Sciences and Letters, Copenhagen 17-22 May, 1971, edited by Rorth M and Astrup P. Copenhagen: Munksgaard, 1972, p. 73-81.
Severinghaus JW: Simple, accurate equations for human blood O2 dissociation computations. J. Appl. Physiol. 46(3) 599-602, 1979.
Winslow RM, Swenberg M-L, Berger RL, Shrager RI, Luzzana M, Samaja M,and Rossi-Bernardi L: Oxygen equilibrium curve of normal human blood and its evaluation by Adair's equation. J Biol Chem 252: 2331-2337, 1977.
REVISION HISTORY: Original Author : JBB Date: 2002 Revised by : JBB Date: 21feb09 Revision: 1) Format revision by Bart Jardine Apr 2009 2) Added Severinghaus ref, and optimizable parameters,the set of d and e so that one can optimize for Adair-types params vs data. JBB on 18may09. 3) Added the simplified versionSHbO2.C. This shows narrow confidence limits on the three parameters. JBB on 18may09 Revised by : BEJ Date: 10/JUN/2010 Revision: 1) Update comment formatting. Revised by BEJ: Date: 26/Feb/10: add keyword Data


Rules and equations
- B1 = p50^d1 * 10^e1
- B2 = p50^d2 * 10^e2
- B3 = p50^d3 * 10^e3
- B4 = p50^d4 * 10^e4
- A1 = p50^(-0.4948) * 0.0763836
- A2 = p50^0.7473 * 6.20869e-06
- A3 = p50 * 1e-09
- A4 = p50^(-3.955) * 1.05633

Parameters
e4 = 0.0238; e3 = -9; e2 = -5.207; e1 = -1.117; C4 = 2.571e-06; C3 = 1e-10; C2 = 0.0009161; C1 = 0.02484; d4 = -3.955; d3 = 1; p50 = 26.8; d2 = 0.7473
d1 = -0.4948